Reaction catalysed:
- cob(II)yrinate + 2 L-glutamine + 2 ATP + 2 H2O = cob(II)yrinate a,c diamide + 2 L-glutamate + 2 ADP + 2 phosphate + 2 H(+)
Rhea reactions: cob(II)yrinate + 2 L-glutamine + 2 ATP + 2 H2O = cob(II)yrinate a,c diamide + 2 L-glutamate + 2 ADP + 2 phosphate + 2 H(+) (RHEA:26289)
Cofactors recorded on its proteins: Mg(2+) (42)
Pathways recorded on its proteins:
- Cofactor biosynthesis; adenosylcobalamin biosynthesis; cob(II)yrinate a,c-diamide from sirohydrochlorin (anaerobic route) (40)

Swiss-Prot proteins (42 in 42 organisms):
- Archaeoglobus fulgidus (strain ATCC 49558 / DSM 4304 / JCM 9628 / NBRC 100126 / VC-16): cbiA (O28054)
- Caldanaerobacter subterraneus subsp. tengcongensis (strain DSM 15242 / JCM 11007 / NBRC 100824 / MB4) (Thermoanaerobacter tengcongensis): cbiA (Q8RCP4)
- Clostridium acetobutylicum (strain ATCC 824 / DSM 792 / JCM 1419 / IAM 19013 / LMG 5710 / NBRC 13948 / NRRL B-527 / VKM B-1787 / 2291 / W): cbiA (Q97JB1)
- Clostridium tetani (strain Massachusetts / E88): cbiA (Q897K3)
- Dehalococcoides mccartyi (strain ATCC BAA-2266 / KCTC 15142 / 195) (Dehalococcoides ethenogenes (strain 195)): cbiA (Q3ZA71)
- Dehalococcoides mccartyi (strain CBDB1): cbiA (Q3ZWJ9)
- Fusobacterium nucleatum subsp. nucleatum (strain ATCC 25586 / DSM 15643 / BCRC 10681 / CIP 101130 / JCM 8532 / KCTC 2640 / LMG 13131 / VPI 4355): cbiA (Q8R659)
- Gloeobacter violaceus (strain ATCC 29082 / PCC 7421): cbiA (Q7NF32)
- Halalkalibacterium halodurans (strain ATCC BAA-125 / DSM 18197 / FERM 7344 / JCM 9153 / C-125) (Bacillus halodurans): cbiA (Q9KBM8)
- Haloarcula marismortui (strain ATCC 43049 / DSM 3752 / JCM 8966 / VKM B-1809) (Halobacterium marismortui): cbiA (Q5V341)
- Halobacterium salinarum (strain ATCC 700922 / JCM 11081 / NRC-1) (Halobacterium halobium): cbiA (Q9HPL7)
- Herminiimonas arsenicoxydans: cbiA (A4G3R1)
- Leptospira interrogans serogroup Icterohaemorrhagiae serovar Lai (strain 56601): cbiA (Q8EXQ4)
- Leptospira interrogans serogroup Icterohaemorrhagiae serovar copenhageni (strain Fiocruz L1-130): cbiA (Q75FQ8)
- Limosilactobacillus reuteri (strain DSM 20016) (Lactobacillus reuteri): cbiA (A5VM87)
- Limosilactobacillus reuteri subsp. reuteri (strain JCM 1112) (Lactobacillus reuteri): cbiA (B2G9J4)
- Listeria innocua serovar 6a (strain ATCC BAA-680 / CLIP 11262): cbiA (Q92CL7)
- Listeria monocytogenes serotype 4b (strain F2365): cbiA (Q720N8)
- Listeria monocytogenes serovar 1/2a (strain ATCC BAA-679 / EGD-e): cbiA (Q8Y7T0)
- Magnetococcus marinus (strain ATCC BAA-1437 / JCM 17883 / MC-1): cbiA (A0L8B9)
- Methanobrevibacter smithii (strain ATCC 35061 / DSM 861 / OCM 144 / PS): cbiA (A5UMJ2)
- Methanocaldococcus jannaschii (strain ATCC 43067 / DSM 2661 / JAL-1 / JCM 10045 / NBRC 100440) (Methanococcus jannaschii): cbiA (Q58816)
- Methanococcus maripaludis (strain C5 / ATCC BAA-1333): cbiA (A4FW46)
- Methanococcus maripaludis (strain C7 / ATCC BAA-1331): cbiA (A6VH63)
- Methanococcus vannielii (strain ATCC 35089 / DSM 1224 / JCM 13029 / OCM 148 / SB): cbiA (A6UQC1)
- Methanosarcina acetivorans (strain ATCC 35395 / DSM 2834 / JCM 12185 / C2A): cbiA (Q8TK00)
- Methanosarcina barkeri (strain Fusaro / DSM 804): cbiA (Q46FL0)
- Methanosphaera stadtmanae (strain ATCC 43021 / DSM 3091 / JCM 11832 / MCB-3): cbiA (Q2NHQ3)
- Methanothermobacter thermautotrophicus (strain ATCC 29096 / DSM 1053 / JCM 10044 / NBRC 100330 / Delta H) (Methanobacterium thermoautotrophicum): cbiA (O27509)
- Pelobacter propionicus (strain DSM 2379 / NBRC 103807 / OttBd1): cbiA (A1AT17)
- Picrophilus torridus (strain ATCC 700027 / DSM 9790 / JCM 10055 / NBRC 100828 / KAW 2/3): cbiA (Q6L2V8)
- Priestia megaterium (Bacillus megaterium): cbiA (O87698)
- Saccharolobus solfataricus (strain ATCC 35092 / DSM 1617 / JCM 11322 / P2) (Sulfolobus solfataricus): cbiA (Q980B1)
- Salmonella typhimurium (strain LT2 / SGSC1412 / ATCC 700720): cbiA (P29946)
- Streptococcus sanguinis (strain SK36): cbiA (A3CL56)
- Sulfolobus acidocaldarius (strain ATCC 33909 / DSM 639 / JCM 8929 / NBRC 15157 / NCIMB 11770): cbiA (Q4JAI7)
- Sulfurisphaera tokodaii (strain DSM 16993 / JCM 10545 / NBRC 100140 / 7) (Sulfolobus tokodaii): cbiA (Q975N0)
- Synechococcus sp. (strain ATCC 27144 / PCC 6301 / SAUG 1402/1) (Anacystis nidulans): cbiA (Q5MZU1)
- Synechocystis sp. (strain ATCC 27184 / PCC 6803 / Kazusa): cbiA (P73002)
- Syntrophotalea carbinolica (strain DSM 2380 / NBRC 103641 / GraBd1) (Pelobacter carbinolicus): cbiA (Q3A7A3)
- Thermoplasma acidophilum (strain ATCC 25905 / DSM 1728 / JCM 9062 / NBRC 15155 / AMRC-C165): cbiA (Q9HIX6)
- Thermoplasma volcanium (strain ATCC 51530 / DSM 4299 / JCM 9571 / NBRC 15438 / GSS1): cbiA (Q97BP4)

This is EC 6.3.5.11, cobyrinate a,c-diamide synthase (glutamine-hydrolyzing).
Other names: cobyrinic acid a,c-diamide synthetase
Class: Ligases (EC 6.-.-.-) > Forming carbon-nitrogen bonds (EC 6.3.-.-) > Carbon--nitrogen ligases with glutamine as amido-N-donor (EC 6.3.5.-)
Comments:
- This enzyme is the first glutamine amidotransferase that participates in the anaerobic (early cobalt insertion) biosynthetic pathway of adenosylcobalamin, and catalyzes the ATP-dependent synthesis of cobyrinate a,c-diamide from cobyrinate using either L-glutamine or ammonia as the nitrogen source.
- It is proposed that the enzyme first catalyzes the amidation of the c-carboxylate, and then the intermediate is released into solution and binds to the same catalytic site for the amidation of the a-carboxylate.
- The Km for ammonia is substantially higher than that for L-glutamine.
- The equivalent reaction in the aerobic cobalamin biosynthesis pathway is catalyzed by EC 6.3.5.9.
